Candidate Homo sapiens genes, from OCR of the figure and alias matching: CLN3, PPT2, ACP2, ARSA, HLA-C, HLA-F, GTF2H4, NAGPA, CTNS, GBP2, ERCC3, SLC5A6, MOCS3, PPCDC, MX1, FPGS, COASY, GPHN, PPCS, TAF1B, SLC2A3, NMNAT2, NFS1

Paper: PMC8282538
Pathway figure: Molecular processes mediating hyperhomocysteinemia-induced metabolic reprogramming, redox regulation and growth inhibition in endothelial cells
